MRPL50 (SGD:S000005305)
Organism: Saccharomyces cerevisiae S288C
Type: Gene Ontology causal activity model

Annotated activities:
- MRPL50 acts in mitochondrial translation [curator inference: PMID 12392552]
- MRPL50 has structural constituent of ribosome [direct assay: PMID 12392552]
Other statements:
- MRPL50 (located in mitochondrion) [high throughput direct assay: PMID 16823961]
- MRPL50 (part of mitochondrial large ribosomal subunit) [direct assay: PMID 12392552]